Pathway figure: Mathematical model of adrenal steroidogenesis in NCI-H295R cells
Paper: Estimation of the Mechanism of Adrenal Action of Endocrine-Disrupting Compounds Using a Computational Model of Adrenal Steroidogenesis in NCI-H295R Cells. Ryuta Saito, et al. J Toxicol. 2016;2016:4041827. PMC4773560, F1
Possible Homo sapiens genes, matched automatically to the figure's text: CYP11A1, HSD3B2, HSD17B3, CYP21A2, CYP11B1, CORT
Possible Mus musculus genes, matched automatically to the figure's text: Cyp11a1, Hsd3b2, Hsd17b3, Cyp11b1, Cort

Caption: Schematic diagram of the mathematical model of adrenal steroidogenesis in NCI-H295R cells. Overview of the mathematical model of adrenal steroidogenesis in NCI-H295R cells, including cholesterol transport and intracellular localization, oxysterol synthesis, the C21-steroid hormone biosynthesis pathway, passive diffusional transport of steroid hormones, and cell proliferation. CHOL: total cholesterol in medium culture, CHOS: stored cholesterol esters in the endoplasmic reticulum, CHOC: intracellular free cholesterol, CHOM: mitochondrial free cholesterol, CHON: mitochondrial free cholesterol close to CYP11A1 enzymes, CHOR: mitochondrial free cholesterol remote from CYP11A1 enzymes, PREG: pregnenolone, HPREG: 17α-hydroxypregnenolone, DHEA: dehydroepiandrosterone, PROG: progesterone, HPROG: 17α-hydroxyprogesterone, DIONE: androstenedione, DCORTICO: 11-deoxycorticosterone, DCORT: 11-deoxycortisol, CORTICO: corticosterone, CORT: cortisol, ALDO: aldosterone, TESTO: testosterone, E1: estrone, E2: 17β-estradiol, OXY: oxysterol, CEH: cholesterol ester hydrolase, StAR: steroidogenic acute regulatory protein, CYP11A1: P450 side chain cleavage enzyme, CYP17H: 17α-hydroxylase of CYP17, CYP17L: C17–20 lyase of CYP17, HSD3B2: 3β-hydroxysteroid dehydrogenase, CYP21A2: 21-hydroxylase, CYP11B1: 11β-hydroxylase, CYP11B2: 18-hydroxylase, HSD17B3: 17β-hydroxysteroid dehydrogenase, and CYP19A1: aromatase.
